UDP-D-galactose + G00102 <=> UDP + G00103
KEGG reaction R05903

[Equation]
UDP-D-galactose + G00102 <=> UDP + G00103

[Pathways]
Glycosphingolipid biosynthesis - globo and isoglobo series (map00603)

[Enzymes]
(EC 2.4.1.-)
